Relations of Homo sapiens CHGA in Comparative Toxicogenomics Database, through Pathway Commons
Pathway Commons computed the links between genes from records about chemicals. Many just mean that two genes share a chemical or a treatment in the cited papers.

CHGA has its expression controlled by NOG [PMID 27188386].
CHGA is affected by 17alpha-ethynylestradiol [PMID 20170705]; 17beta-estradiol [PMID 17404688]; 2-methylcholine [PMID 21179406]; 5-azacytidine [PMID 20607034]; CGP 52608 [PMID 28238834]; Copper [PMID 24690739]; N(alpha)-methyl-L-tryptophan [PMID 31054353]; Resveratrol [PMID 21184191]; S-(1,2-dichlorovinyl)-L-cysteine [PMID 35811015]; Securinine [PMID 32662633]; aflatoxin B1 [PMID 27153756]; all-trans-retinoic acid [PMID 21934132]; amiodarone [PMID 19774075]; atrazine [PMID 22378314]; belinostat [PMID 26272509, 27188386]; benzo[a]pyrene [PMID 27901495]; bisphenol A [PMID 20170705, 21786754]; cadmium atom [PMID 21694771]; cetrorelix [PMID 18160741]; copper(II) sulfate [PMID 19549813]; disodium selenite [PMID 18175754]; disulfiram [PMID 24690739]; dorsomorphin [PMID 27188386]; entinostat [PMID 26272509, 27188386]; lead(0) [PMID 28903495].
CHGA is affected by lipopolysaccharide [PMID 35811015]; lycopene [PMID 16886892]; panobinostat [PMID 26272509, 27188386]; paracetamol [PMID 26690555]; phenylmercury acetate [PMID 27188386]; progesterone [PMID 17404688]; sodium arsenite [PMID 29301061]; testosterone enanthate [PMID 18160741]; thapsigargin [PMID 22378314, 29453283]; tunicamycin [PMID 22378314, 29453283]; valproic acid [PMID 21427059, 24383497, 25979313, 28001369].
CHGA is in a complex with RORA.